SEED subsystem: Sortase

Sortases promote the covalent anchoring of surface proteins to the cell wall envelope. These enzymes catalyze a transpeptidation reaction by first cleaving a surface protein substrate at the cell wall sorting signal. The resulting acyl enzyme intermediates between sortases and their substrates are then resolved by the nucleophilic attack of amino groups, typically provided by the cell wall cross bridges of peptidoglycan precursors. The product of the sortase reaction, a surface protein linked to peptidoglycan, is then incorporated into the envelope and displayed on the microbial surface. Surface proteins typically carry two topogenic sequences, N-terminal signal peptides and C-terminal sorting signals. Cell wall sorting signals span approximately 30 to 40 residues and comprise a short pentapeptide motif followed by a stretch of hydrophobic side chains and finally a mostly positively charged tail at the C-terminal end of the polypeptide.
Sortase is a central factor in the so-called "sorting pathway." This pathway begins with the synthesis of a surface protein precursor in the cytoplasm. The N-terminal signal peptide then directs the precursor to the membrane for translocation. Once the signal peptide has been cleaved and the polypeptide is moved across the plasma membrane, the cell wall sorting signal functions to retain the polypeptide within the secretory pathway. Membrane-anchored sortases cleave sorting signals at their pentapeptide motif and promote anchoring to the cell wall.

Sortase and sortase-like genes have been found in almost all gram-positive bacterial genomes. Additionally, sortase enzymes have been identified in the gram-negative organisms Bradyrhizobium japonicum, Colwellia psychroerythraea, Microbulbifer degradans, Shewanella oneidensis, and Shewanella putrefasciens, as well as in Methanobacterium thermoautotrophicum, a thermophilic archaeon. Interestingly, in the majority of genomes where sortase enzyme genes have been identified, usually multiple sortases are encoded.

Based on homology, the sortases thus far identified can be grouped into six subgroups or classes:

two of the gram-positive subfamilies are called SrtA and SrtB, since their members have primary sequences that are most closely related to the well-characterized SrtA and SrtB proteins from S. aureus. The remaining gram-positive subfamilies are numbered 3, 4, and 5, whereas the gram-negative subfamily is also known as subfamily 6. Each subgroup, in addition to distinctions in sequence, can be distinguished from one another based on membrane topology, genome position, and preference for substrates with specific amino acids within the cell wall sorting signal pentapeptide motif:

----Sortase A-------

The prototypical sortase A, first identified in S. aureus, contains an N-terminal transmembrane domain and the sequence TLXTC at its active site, where C corresponds to the catalytic cysteine residue (Cys184 in S. aureus sortase A). Sortase A appears to anchor a large number and broad range of surface proteins, and unlike many other sortase genes, the sortase A gene is not found clustered with its substrates. It also appears that only a single sortase A homolog is encoded per bacterial genome. The sortase A subgroup of enzymes also seems to share a preference for the LPXTG cell wall sorting signal motif.
The members of a subset of SrtA family sortases are distinguished by their genomic proximity to the gene encoding DNA gyrase subunit A (found in the genera Lactococcus and Streptococcus).

--------Sortase B------------

The second subgroup of enzymes, sortase B, along with its substrate (IsdC in S. aureus), is encoded in an iron transport operon involved in heme-iron uptake.In S. aureus the structural gene for sortase B (srtB) is part of the isd (iron-regulated surface determinant) locus, which is comprised of three transcriptional units, isdA, isdB, and isdCDEF-srtB-isdG.
Enzymes belonging to the sortase B subgroup contain three amino acid segments not found in sortase A and recognize substrates containing an NPQTN motif rather than the canonical LPXTG. The third class, designated sortase C or subfamily 3, contains a C-terminal hydrophobic domain. This group of sortase enzymes is often encoded in multiple copies per genome.
In addition to S. aureus, a single srtB gene is found in bacteria from the genera Bacillus and Listeria, and in all cases, it is proximal to a single substrate that contains an unusual sequence motif (NPQTN in S. aureus; NPKSS in Listeria; and NPKTG, NPKTD, and NPQTG in Bacillus). All SrtB proteins appear to be involved in iron metabolism, since their prospective substrates contain the NEAT domain, implicated in iron transport

--------Subfamily 3 (sortase C)------------
Subfamily 3 enzymes also share a preference for substrates containing the LPXTG cell wall sorting signal motif, often followed by a second G residue. Unlike those for sortase A, the genes for subgroup 3 enzymes are predicted to anchor a much smaller set of substrates, which are typically clustered with the structural gene for the enzyme.

--------Subfamily 4 (sortase D)------------

A fourth subgroup can be defined after alignment of sortase sequences. It has been noted as the sortase D subgroup or subfamilies 4 and 5, as sortases in this subgroup can be distinguished based on the cell wall sorting signals of their associated substrates. Sortases belonging to subfamily 4 are predicted to anchor proteins bearing the unique LPXTA(ST) motif. An alanine residue in the last position of the substrate motif suggests that the subfamily 4 enzymes fulfill a nonredundant role within the cell. These sortases are typically found clustered with their substrates, which usually possess enzymatic function.
----Subfamily 5----------------------------------
Many high-G+C bacteria contain sortases belonging to subfamily 5, and, interestingly, most do not harbor sortase A homologs. This subgroup of sortase enzymes shares substrate specificity for proteins containing an LAXTG motif, and at least in Streptomyces coelicolor they are essential for mycelium and hypha development.

==============REFERENCES:=================================

1. Marraffini LA, Dedent AC, Schneewind O. Sortases and the art of anchoring proteins to the envelopes of gram-positive bacteria. Microbiol Mol Biol Rev. 2006 Mar;70(1):192-221. Review.
PMID: 16524923.

2. Comfort D, Clubb RT.A comparative genome analysis identifies distinct sorting pathways in gram-positive bacteria.Infect Immun. 2004 May;72(5):2710-22.
PMID: 15102780.

3. Mandlik A, Swierczynski A, Das A, Ton-That H.Pili in Gram-positive bacteria: assembly, involvement in colonization and biofilm development.Trends Microbiol. 2008 Jan;16(1):33-40.
PMID: 18083568.

Literature:
Sortases and the art of anchoring proteins to the envelopes of gram-positive bacteria. Marraffini LA Microbiology and molecular biology reviews : MMBR 2006 Mar, PMID 16524923
A comparative genome analysis identifies distinct sorting pathways in gram-positive bacteria. Comfort D Infection and immunity 2004 May, PMID 15102780
Pili in Gram-positive bacteria: assembly, involvement in colonization and biofilm development. Mandlik A Trends in microbiology 2008 Jan, PMID 18083568